The interplay of the tumor microenvironment on radioresistance and glucose metabolism
Bringing the heavy: carbon ion therapy in the radiobiological and clinical context. Cody D Schlaff, et al. Radiat Oncol. 2014;9:88-88. PMC4002206, Figure 2

The interplay of the tumor microenvironment on radioresistance and glucose metabolism. Under normoxic conditions (insert) HIF1α is targeted for degradation. The ODD domain is hydroxylated and ubiquinated by prolyl hydroxylases (purple triangle) and pVHL-containing E3 ubiquitin ligases (circle). However, under hypoxic conditions HIF1α is stabilized and activated by binding to HIF1β and the resulting dimer binds to the HRE inducing the expression of genes leading to angiogenesis, such as VEGF and SDF1, invasion, metastasis, and glycolytic transporters and enzymes (GLUT1). Furthermore, the cells use of the inefficient ATP producing glycolytic pathway may affect hypoxic and normoxic radioresistance. Key intermediaries of the glycolytic pathway, glucose-6-phosphate, pyruvate, lactate, and the reducing couples NAD(P)H/NAD(P)+ and GSH/GSH-disulfide, have been observed to play roles in continuing the cycle of maintaining HIF1α. Glucose-6-phosphate can either enter into the pentose phosphate pathway leading to the synthesis of erythrose-4-phosphate and ribose-5-phosphate which are necessary for amino acid synthesis or can feed back into glycolysis and create lactate and pyruvate, which lead to HIF1α accumulation continuing the cycle of transcription. Alternatively, glucose-6-phosphate can also lead to the transcription of HIF1α by entering into the pathway which ultimately leads to the nuclear translocation of CREB-binding protein (CBP) which binds with Mlx leading to HIF1α transcription. Lactate and pyruvate along with the reducing couples scavenge reactive oxygen species (ROS) free radicals which can also lead to radioresistance. It is still unclear whether radiosensitizing drugs are necessary for carbon ions; however some experiments have shown that targeting specific crucial players of the glycolytic pathway in combination with carbon ions leaded to enhanced cell kill. It may warrant targeting other important intermediaries (i.e. glucose-6-phosphate) with carbon ions to possibly enhance treatments. Black asterisks represent experimentally determined radiosensitization; blue asterisks represent hypothesized radiosensitization targets.
